A compound

Properties:
  Formula: C32H38O20
  Exact mass: 742.1956
  Mol weight: 742.63

Reactions:
  Rutin + UDP-D-xylose <=> this compound + UDP (R06811, EC 2.4.2.35)

Pathways:
  Flavone and flavonol biosynthesis (map00944)

Classification:
  Lipids > PK  Polyketides > PK12 Flavonoids > PK1211 Flavones and Flavonols
  Phytochemical compounds > Flavonoids > Flavonoids > Flavonols
  Glycosides > O-glycosides > Flavonoid glycosides > Flavones and flavonols

This compound is Quercetin 3-(2G-xylosylrutinoside).
KEGG compound C10175

Cross-references:
  CAS: 129235-39-8
  PubChem: 12361
  LIPIDMAPS: LMPK12112111
  KNApSAcK: C00005452
  NIKKAJI: J452.037H
